Curated chemical-gene interactions, Comparative Toxicogenomics Database (part 6 of 24)
Organism: Homo sapiens

- [NOG protein co-treated with the compound co-treated with dorsomorphin co-treated with 4-(5-benzo(1,3)dioxol-5-yl-4-pyridin-2-yl-1H-imidazol-2-yl)benzamide] results in increased expression of CPQ mRNA (PMID 27188386)
- [NOG protein co-treated with the compound co-treated with dorsomorphin co-treated with 4-(5-benzo(1,3)dioxol-5-yl-4-pyridin-2-yl-1H-imidazol-2-yl)benzamide] results in decreased expression of CPSF6 mRNA (PMID 27188386)
- [NOG protein co-treated with the compound co-treated with dorsomorphin co-treated with 4-(5-benzo(1,3)dioxol-5-yl-4-pyridin-2-yl-1H-imidazol-2-yl)benzamide] results in increased expression of CPT1A mRNA (PMID 27188386)
- [NOG protein co-treated with the compound co-treated with dorsomorphin co-treated with 4-(5-benzo(1,3)dioxol-5-yl-4-pyridin-2-yl-1H-imidazol-2-yl)benzamide] results in increased expression of CPVL mRNA (PMID 27188386)
- [NOG protein co-treated with the compound co-treated with dorsomorphin co-treated with 4-(5-benzo(1,3)dioxol-5-yl-4-pyridin-2-yl-1H-imidazol-2-yl)benzamide] results in increased expression of CPXM2 mRNA (PMID 27188386)
- [NOG protein co-treated with the compound co-treated with dorsomorphin co-treated with 4-(5-benzo(1,3)dioxol-5-yl-4-pyridin-2-yl-1H-imidazol-2-yl)benzamide] results in decreased expression of CRABP1 mRNA (PMID 27188386)
- [NOG protein co-treated with the compound co-treated with dorsomorphin co-treated with 4-(5-benzo(1,3)dioxol-5-yl-4-pyridin-2-yl-1H-imidazol-2-yl)benzamide] results in decreased expression of CREB3L4 mRNA (PMID 27188386)
- [NOG protein co-treated with the compound co-treated with dorsomorphin co-treated with 4-(5-benzo(1,3)dioxol-5-yl-4-pyridin-2-yl-1H-imidazol-2-yl)benzamide] results in increased expression of CREB5 mRNA (PMID 27188386)
- [NOG protein co-treated with the compound co-treated with dorsomorphin co-treated with 4-(5-benzo(1,3)dioxol-5-yl-4-pyridin-2-yl-1H-imidazol-2-yl)benzamide] results in increased expression of CREG1 mRNA (PMID 27188386)
- [NOG protein co-treated with the compound co-treated with dorsomorphin co-treated with 4-(5-benzo(1,3)dioxol-5-yl-4-pyridin-2-yl-1H-imidazol-2-yl)benzamide] results in increased expression of CRELD2 mRNA (PMID 27188386)
- [NOG protein co-treated with the compound co-treated with dorsomorphin co-treated with 4-(5-benzo(1,3)dioxol-5-yl-4-pyridin-2-yl-1H-imidazol-2-yl)benzamide] results in increased expression of CREM mRNA (PMID 27188386)
- [NOG protein co-treated with the compound co-treated with dorsomorphin co-treated with 4-(5-benzo(1,3)dioxol-5-yl-4-pyridin-2-yl-1H-imidazol-2-yl)benzamide] results in increased expression of CRIM1 mRNA (PMID 27188386)
- [NOG protein co-treated with the compound co-treated with dorsomorphin co-treated with 4-(5-benzo(1,3)dioxol-5-yl-4-pyridin-2-yl-1H-imidazol-2-yl)benzamide] results in decreased expression of CRIP3 mRNA (PMID 27188386)
- [NOG protein co-treated with the compound co-treated with dorsomorphin co-treated with 4-(5-benzo(1,3)dioxol-5-yl-4-pyridin-2-yl-1H-imidazol-2-yl)benzamide] results in increased expression of CRISPLD1 mRNA (PMID 27188386)
- [NOG protein co-treated with the compound co-treated with dorsomorphin co-treated with 4-(5-benzo(1,3)dioxol-5-yl-4-pyridin-2-yl-1H-imidazol-2-yl)benzamide] results in decreased expression of CRNDE mRNA (PMID 27188386)
- [NOG protein co-treated with the compound co-treated with dorsomorphin co-treated with 4-(5-benzo(1,3)dioxol-5-yl-4-pyridin-2-yl-1H-imidazol-2-yl)benzamide] results in increased expression of CROT mRNA (PMID 27188386)
- [NOG protein co-treated with the compound co-treated with dorsomorphin co-treated with 4-(5-benzo(1,3)dioxol-5-yl-4-pyridin-2-yl-1H-imidazol-2-yl)benzamide] results in decreased expression of CRYBA4 mRNA (PMID 27188386)
- [NOG protein co-treated with the compound co-treated with dorsomorphin co-treated with 4-(5-benzo(1,3)dioxol-5-yl-4-pyridin-2-yl-1H-imidazol-2-yl)benzamide] results in increased expression of CRYBG2 mRNA (PMID 27188386)
- [NOG protein co-treated with the compound co-treated with dorsomorphin co-treated with 4-(5-benzo(1,3)dioxol-5-yl-4-pyridin-2-yl-1H-imidazol-2-yl)benzamide] results in decreased expression of CRYM mRNA (PMID 27188386)
- [NOG protein co-treated with the compound co-treated with dorsomorphin co-treated with 4-(5-benzo(1,3)dioxol-5-yl-4-pyridin-2-yl-1H-imidazol-2-yl)benzamide] results in increased expression of CSF1 mRNA (PMID 27188386)
- [NOG protein co-treated with the compound co-treated with dorsomorphin co-treated with 4-(5-benzo(1,3)dioxol-5-yl-4-pyridin-2-yl-1H-imidazol-2-yl)benzamide] results in increased expression of CSF2RA mRNA (PMID 27188386)
- [NOG protein co-treated with the compound co-treated with dorsomorphin co-treated with 4-(5-benzo(1,3)dioxol-5-yl-4-pyridin-2-yl-1H-imidazol-2-yl)benzamide] results in increased expression of CSGALNACT1 mRNA (PMID 27188386)
- [NOG protein co-treated with the compound co-treated with dorsomorphin co-treated with 4-(5-benzo(1,3)dioxol-5-yl-4-pyridin-2-yl-1H-imidazol-2-yl)benzamide] results in decreased expression of CSPG5 mRNA (PMID 27188386)
- [NOG protein co-treated with the compound co-treated with dorsomorphin co-treated with 4-(5-benzo(1,3)dioxol-5-yl-4-pyridin-2-yl-1H-imidazol-2-yl)benzamide] results in increased expression of CSRNP1 mRNA (PMID 27188386)
- [NOG protein co-treated with the compound co-treated with dorsomorphin co-treated with 4-(5-benzo(1,3)dioxol-5-yl-4-pyridin-2-yl-1H-imidazol-2-yl)benzamide] results in increased expression of CSRP1 mRNA (PMID 27188386)
- [NOG protein co-treated with the compound co-treated with dorsomorphin co-treated with 4-(5-benzo(1,3)dioxol-5-yl-4-pyridin-2-yl-1H-imidazol-2-yl)benzamide] results in increased expression of CST1 mRNA (PMID 27188386)
- [NOG protein co-treated with the compound co-treated with dorsomorphin co-treated with 4-(5-benzo(1,3)dioxol-5-yl-4-pyridin-2-yl-1H-imidazol-2-yl)benzamide] results in increased expression of CST3 mRNA (PMID 27188386)
- [NOG protein co-treated with the compound co-treated with dorsomorphin co-treated with 4-(5-benzo(1,3)dioxol-5-yl-4-pyridin-2-yl-1H-imidazol-2-yl)benzamide] results in increased expression of CST4 mRNA (PMID 27188386)
- [NOG protein co-treated with the compound co-treated with dorsomorphin co-treated with 4-(5-benzo(1,3)dioxol-5-yl-4-pyridin-2-yl-1H-imidazol-2-yl)benzamide] results in increased expression of CST6 mRNA (PMID 27188386)
- [NOG protein co-treated with the compound co-treated with dorsomorphin co-treated with 4-(5-benzo(1,3)dioxol-5-yl-4-pyridin-2-yl-1H-imidazol-2-yl)benzamide] results in increased expression of CSTA mRNA (PMID 27188386)
- [NOG protein co-treated with the compound co-treated with dorsomorphin co-treated with 4-(5-benzo(1,3)dioxol-5-yl-4-pyridin-2-yl-1H-imidazol-2-yl)benzamide] results in decreased expression of CSTF2T mRNA (PMID 27188386)
- [NOG protein co-treated with the compound co-treated with dorsomorphin co-treated with 4-(5-benzo(1,3)dioxol-5-yl-4-pyridin-2-yl-1H-imidazol-2-yl)benzamide] results in decreased expression of CTDSP1 mRNA (PMID 27188386)
- [NOG protein co-treated with the compound co-treated with dorsomorphin co-treated with 4-(5-benzo(1,3)dioxol-5-yl-4-pyridin-2-yl-1H-imidazol-2-yl)benzamide] results in decreased expression of CTDSP2 mRNA (PMID 27188386)
- [NOG protein co-treated with the compound co-treated with dorsomorphin co-treated with 4-(5-benzo(1,3)dioxol-5-yl-4-pyridin-2-yl-1H-imidazol-2-yl)benzamide] results in decreased expression of CTDSPL2 mRNA (PMID 27188386)
- [NOG protein co-treated with the compound co-treated with dorsomorphin co-treated with 4-(5-benzo(1,3)dioxol-5-yl-4-pyridin-2-yl-1H-imidazol-2-yl)benzamide] results in increased expression of CTHRC1 mRNA (PMID 27188386)
- [NOG protein co-treated with the compound co-treated with dorsomorphin co-treated with 4-(5-benzo(1,3)dioxol-5-yl-4-pyridin-2-yl-1H-imidazol-2-yl)benzamide] results in decreased expression of CTNNA2 mRNA (PMID 27188386)
- [NOG protein co-treated with the compound co-treated with dorsomorphin co-treated with 4-(5-benzo(1,3)dioxol-5-yl-4-pyridin-2-yl-1H-imidazol-2-yl)benzamide] results in increased expression of CTNNB1 mRNA (PMID 27188386)
- [NOG protein co-treated with the compound co-treated with dorsomorphin co-treated with 4-(5-benzo(1,3)dioxol-5-yl-4-pyridin-2-yl-1H-imidazol-2-yl)benzamide] results in decreased expression of CTNNBIP1 mRNA (PMID 27188386)
- [NOG protein co-treated with the compound co-treated with dorsomorphin co-treated with 4-(5-benzo(1,3)dioxol-5-yl-4-pyridin-2-yl-1H-imidazol-2-yl)benzamide] results in decreased expression of CTNND2 mRNA (PMID 27188386)
- [NOG protein co-treated with the compound co-treated with dorsomorphin co-treated with 4-(5-benzo(1,3)dioxol-5-yl-4-pyridin-2-yl-1H-imidazol-2-yl)benzamide] results in increased expression of CTSB mRNA (PMID 27188386)
- [NOG protein co-treated with the compound co-treated with dorsomorphin co-treated with 4-(5-benzo(1,3)dioxol-5-yl-4-pyridin-2-yl-1H-imidazol-2-yl)benzamide] results in increased expression of CTSC mRNA (PMID 27188386)
- [NOG protein co-treated with the compound co-treated with dorsomorphin co-treated with 4-(5-benzo(1,3)dioxol-5-yl-4-pyridin-2-yl-1H-imidazol-2-yl)benzamide] results in increased expression of CTSD mRNA (PMID 27188386)
- [NOG protein co-treated with the compound co-treated with dorsomorphin co-treated with 4-(5-benzo(1,3)dioxol-5-yl-4-pyridin-2-yl-1H-imidazol-2-yl)benzamide] results in increased expression of CTSL mRNA (PMID 27188386)
- [NOG protein co-treated with the compound co-treated with dorsomorphin co-treated with 4-(5-benzo(1,3)dioxol-5-yl-4-pyridin-2-yl-1H-imidazol-2-yl)benzamide] results in increased expression of CTSV mRNA (PMID 27188386)
- [NOG protein co-treated with the compound co-treated with dorsomorphin co-treated with 4-(5-benzo(1,3)dioxol-5-yl-4-pyridin-2-yl-1H-imidazol-2-yl)benzamide] results in increased expression of CTTN mRNA (PMID 27188386)
- [NOG protein co-treated with the compound co-treated with dorsomorphin co-treated with 4-(5-benzo(1,3)dioxol-5-yl-4-pyridin-2-yl-1H-imidazol-2-yl)benzamide] results in decreased expression of CUL3 mRNA (PMID 27188386)
- [NOG protein co-treated with the compound co-treated with dorsomorphin co-treated with 4-(5-benzo(1,3)dioxol-5-yl-4-pyridin-2-yl-1H-imidazol-2-yl)benzamide] results in increased expression of CUL5 mRNA (PMID 27188386)
- [NOG protein co-treated with the compound co-treated with dorsomorphin co-treated with 4-(5-benzo(1,3)dioxol-5-yl-4-pyridin-2-yl-1H-imidazol-2-yl)benzamide] results in decreased expression of CUTALP mRNA (PMID 27188386)
- [NOG protein co-treated with the compound co-treated with dorsomorphin co-treated with 4-(5-benzo(1,3)dioxol-5-yl-4-pyridin-2-yl-1H-imidazol-2-yl)benzamide] results in increased expression of CUZD1 mRNA (PMID 27188386)
- [NOG protein co-treated with the compound co-treated with dorsomorphin co-treated with 4-(5-benzo(1,3)dioxol-5-yl-4-pyridin-2-yl-1H-imidazol-2-yl)benzamide] results in decreased expression of CWC22 mRNA (PMID 27188386)
- [NOG protein co-treated with the compound co-treated with dorsomorphin co-treated with 4-(5-benzo(1,3)dioxol-5-yl-4-pyridin-2-yl-1H-imidazol-2-yl)benzamide] results in increased expression of CXCL14 mRNA (PMID 27188386)
- [NOG protein co-treated with the compound co-treated with dorsomorphin co-treated with 4-(5-benzo(1,3)dioxol-5-yl-4-pyridin-2-yl-1H-imidazol-2-yl)benzamide] results in increased expression of CXCL5 mRNA (PMID 27188386)
- [NOG protein co-treated with the compound co-treated with dorsomorphin co-treated with 4-(5-benzo(1,3)dioxol-5-yl-4-pyridin-2-yl-1H-imidazol-2-yl)benzamide] results in decreased expression of CXCL6 mRNA (PMID 27188386)
- [NOG protein co-treated with the compound co-treated with dorsomorphin co-treated with 4-(5-benzo(1,3)dioxol-5-yl-4-pyridin-2-yl-1H-imidazol-2-yl)benzamide] results in decreased expression of CXCR4 mRNA (PMID 27188386)
- [NOG protein co-treated with the compound co-treated with dorsomorphin co-treated with 4-(5-benzo(1,3)dioxol-5-yl-4-pyridin-2-yl-1H-imidazol-2-yl)benzamide] results in increased expression of CXXC5 mRNA (PMID 27188386)
- [NOG protein co-treated with the compound co-treated with dorsomorphin co-treated with 4-(5-benzo(1,3)dioxol-5-yl-4-pyridin-2-yl-1H-imidazol-2-yl)benzamide] results in increased expression of CYB5A mRNA (PMID 27188386)
- [NOG protein co-treated with the compound co-treated with dorsomorphin co-treated with 4-(5-benzo(1,3)dioxol-5-yl-4-pyridin-2-yl-1H-imidazol-2-yl)benzamide] results in increased expression of CYB5R1 mRNA (PMID 27188386)
- [NOG protein co-treated with the compound co-treated with dorsomorphin co-treated with 4-(5-benzo(1,3)dioxol-5-yl-4-pyridin-2-yl-1H-imidazol-2-yl)benzamide] results in increased expression of CYBRD1 mRNA (PMID 27188386)
- [NOG protein co-treated with the compound co-treated with dorsomorphin co-treated with 4-(5-benzo(1,3)dioxol-5-yl-4-pyridin-2-yl-1H-imidazol-2-yl)benzamide] results in increased expression of CYP1B1 mRNA (PMID 27188386)
- [NOG protein co-treated with the compound co-treated with dorsomorphin co-treated with 4-(5-benzo(1,3)dioxol-5-yl-4-pyridin-2-yl-1H-imidazol-2-yl)benzamide] results in decreased expression of CYP26A1 mRNA (PMID 27188386)
- [NOG protein co-treated with the compound co-treated with dorsomorphin co-treated with 4-(5-benzo(1,3)dioxol-5-yl-4-pyridin-2-yl-1H-imidazol-2-yl)benzamide] results in decreased expression of CYP27C1 mRNA (PMID 27188386)
- [NOG protein co-treated with the compound co-treated with dorsomorphin co-treated with 4-(5-benzo(1,3)dioxol-5-yl-4-pyridin-2-yl-1H-imidazol-2-yl)benzamide] results in increased expression of CYRIA mRNA (PMID 27188386)
- [NOG protein co-treated with the compound co-treated with dorsomorphin co-treated with 4-(5-benzo(1,3)dioxol-5-yl-4-pyridin-2-yl-1H-imidazol-2-yl)benzamide] results in increased expression of CYTH3 mRNA (PMID 27188386)
- [NOG protein co-treated with the compound co-treated with dorsomorphin co-treated with 4-(5-benzo(1,3)dioxol-5-yl-4-pyridin-2-yl-1H-imidazol-2-yl)benzamide] results in decreased expression of DAB1 mRNA (PMID 27188386)
- [NOG protein co-treated with the compound co-treated with dorsomorphin co-treated with 4-(5-benzo(1,3)dioxol-5-yl-4-pyridin-2-yl-1H-imidazol-2-yl)benzamide] results in increased expression of DAB2 mRNA (PMID 27188386)
- [NOG protein co-treated with the compound co-treated with dorsomorphin co-treated with 4-(5-benzo(1,3)dioxol-5-yl-4-pyridin-2-yl-1H-imidazol-2-yl)benzamide] results in decreased expression of DACH1 mRNA (PMID 27188386)
- [NOG protein co-treated with the compound co-treated with dorsomorphin co-treated with 4-(5-benzo(1,3)dioxol-5-yl-4-pyridin-2-yl-1H-imidazol-2-yl)benzamide] results in increased expression of DACH2 mRNA (PMID 27188386)
- [NOG protein co-treated with the compound co-treated with dorsomorphin co-treated with 4-(5-benzo(1,3)dioxol-5-yl-4-pyridin-2-yl-1H-imidazol-2-yl)benzamide] results in increased expression of DACT1 mRNA (PMID 27188386)
- [NOG protein co-treated with the compound co-treated with dorsomorphin co-treated with 4-(5-benzo(1,3)dioxol-5-yl-4-pyridin-2-yl-1H-imidazol-2-yl)benzamide] results in decreased expression of DAZL mRNA (PMID 27188386)
- [NOG protein co-treated with the compound co-treated with dorsomorphin co-treated with 4-(5-benzo(1,3)dioxol-5-yl-4-pyridin-2-yl-1H-imidazol-2-yl)benzamide] results in decreased expression of DCAF12L1 mRNA (PMID 27188386)
- [NOG protein co-treated with the compound co-treated with dorsomorphin co-treated with 4-(5-benzo(1,3)dioxol-5-yl-4-pyridin-2-yl-1H-imidazol-2-yl)benzamide] results in decreased expression of DCAF15 mRNA (PMID 27188386)
- [NOG protein co-treated with the compound co-treated with dorsomorphin co-treated with 4-(5-benzo(1,3)dioxol-5-yl-4-pyridin-2-yl-1H-imidazol-2-yl)benzamide] results in decreased expression of DCAF16 mRNA (PMID 27188386)
- [NOG protein co-treated with the compound co-treated with dorsomorphin co-treated with 4-(5-benzo(1,3)dioxol-5-yl-4-pyridin-2-yl-1H-imidazol-2-yl)benzamide] results in decreased expression of DCAF17 mRNA (PMID 27188386)
- [NOG protein co-treated with the compound co-treated with dorsomorphin co-treated with 4-(5-benzo(1,3)dioxol-5-yl-4-pyridin-2-yl-1H-imidazol-2-yl)benzamide] results in increased expression of DCAF6 mRNA (PMID 27188386)
- [NOG protein co-treated with the compound co-treated with dorsomorphin co-treated with 4-(5-benzo(1,3)dioxol-5-yl-4-pyridin-2-yl-1H-imidazol-2-yl)benzamide] results in increased expression of DCBLD1 mRNA (PMID 27188386)
- [NOG protein co-treated with the compound co-treated with dorsomorphin co-treated with 4-(5-benzo(1,3)dioxol-5-yl-4-pyridin-2-yl-1H-imidazol-2-yl)benzamide] results in increased expression of DCC mRNA (PMID 27188386)
- [NOG protein co-treated with the compound co-treated with dorsomorphin co-treated with 4-(5-benzo(1,3)dioxol-5-yl-4-pyridin-2-yl-1H-imidazol-2-yl)benzamide] results in decreased expression of DCHS1 mRNA (PMID 27188386)
- [NOG protein co-treated with the compound co-treated with dorsomorphin co-treated with 4-(5-benzo(1,3)dioxol-5-yl-4-pyridin-2-yl-1H-imidazol-2-yl)benzamide] results in decreased expression of DCLK2 mRNA (PMID 27188386)
- [NOG protein co-treated with the compound co-treated with dorsomorphin co-treated with 4-(5-benzo(1,3)dioxol-5-yl-4-pyridin-2-yl-1H-imidazol-2-yl)benzamide] results in decreased expression of DCUN1D4 mRNA (PMID 27188386)
- [NOG protein co-treated with the compound co-treated with dorsomorphin co-treated with 4-(5-benzo(1,3)dioxol-5-yl-4-pyridin-2-yl-1H-imidazol-2-yl)benzamide] results in decreased expression of DCX mRNA (PMID 27188386)
- [NOG protein co-treated with the compound co-treated with dorsomorphin co-treated with 4-(5-benzo(1,3)dioxol-5-yl-4-pyridin-2-yl-1H-imidazol-2-yl)benzamide] results in increased expression of DDA1 mRNA (PMID 27188386)
- [NOG protein co-treated with the compound co-treated with dorsomorphin co-treated with 4-(5-benzo(1,3)dioxol-5-yl-4-pyridin-2-yl-1H-imidazol-2-yl)benzamide] results in increased expression of DDAH1 mRNA (PMID 27188386)
- [NOG protein co-treated with the compound co-treated with dorsomorphin co-treated with 4-(5-benzo(1,3)dioxol-5-yl-4-pyridin-2-yl-1H-imidazol-2-yl)benzamide] results in increased expression of DDIT3 mRNA (PMID 27188386)
- [NOG protein co-treated with the compound co-treated with dorsomorphin co-treated with 4-(5-benzo(1,3)dioxol-5-yl-4-pyridin-2-yl-1H-imidazol-2-yl)benzamide] results in decreased expression of DDIT4L mRNA (PMID 27188386)
- [NOG protein co-treated with the compound co-treated with dorsomorphin co-treated with 4-(5-benzo(1,3)dioxol-5-yl-4-pyridin-2-yl-1H-imidazol-2-yl)benzamide] results in increased expression of DDR2 mRNA (PMID 27188386)
- [NOG protein co-treated with the compound co-treated with dorsomorphin co-treated with 4-(5-benzo(1,3)dioxol-5-yl-4-pyridin-2-yl-1H-imidazol-2-yl)benzamide] results in decreased expression of DDX25 mRNA (PMID 27188386)
- [NOG protein co-treated with the compound co-treated with dorsomorphin co-treated with 4-(5-benzo(1,3)dioxol-5-yl-4-pyridin-2-yl-1H-imidazol-2-yl)benzamide] results in decreased expression of DDX5 mRNA (PMID 27188386)
- [NOG protein co-treated with the compound co-treated with dorsomorphin co-treated with 4-(5-benzo(1,3)dioxol-5-yl-4-pyridin-2-yl-1H-imidazol-2-yl)benzamide] results in decreased expression of DDX60 mRNA (PMID 27188386)
- [NOG protein co-treated with the compound co-treated with dorsomorphin co-treated with 4-(5-benzo(1,3)dioxol-5-yl-4-pyridin-2-yl-1H-imidazol-2-yl)benzamide] results in decreased expression of DENND11 mRNA (PMID 27188386)
- [NOG protein co-treated with the compound co-treated with dorsomorphin co-treated with 4-(5-benzo(1,3)dioxol-5-yl-4-pyridin-2-yl-1H-imidazol-2-yl)benzamide] results in decreased expression of DENND1A mRNA (PMID 27188386)
- [NOG protein co-treated with the compound co-treated with dorsomorphin co-treated with 4-(5-benzo(1,3)dioxol-5-yl-4-pyridin-2-yl-1H-imidazol-2-yl)benzamide] results in decreased expression of DENND1B mRNA (PMID 27188386)
- [NOG protein co-treated with the compound co-treated with dorsomorphin co-treated with 4-(5-benzo(1,3)dioxol-5-yl-4-pyridin-2-yl-1H-imidazol-2-yl)benzamide] results in increased expression of DENND2C mRNA (PMID 27188386)
- [NOG protein co-treated with the compound co-treated with dorsomorphin co-treated with 4-(5-benzo(1,3)dioxol-5-yl-4-pyridin-2-yl-1H-imidazol-2-yl)benzamide] results in increased expression of DENND4A mRNA (PMID 27188386)
- [NOG protein co-treated with the compound co-treated with dorsomorphin co-treated with 4-(5-benzo(1,3)dioxol-5-yl-4-pyridin-2-yl-1H-imidazol-2-yl)benzamide] results in decreased expression of DEPDC4 mRNA (PMID 27188386)
- [NOG protein co-treated with the compound co-treated with dorsomorphin co-treated with 4-(5-benzo(1,3)dioxol-5-yl-4-pyridin-2-yl-1H-imidazol-2-yl)benzamide] results in increased expression of DEPP1 mRNA (PMID 27188386)
- [NOG protein co-treated with the compound co-treated with dorsomorphin co-treated with 4-(5-benzo(1,3)dioxol-5-yl-4-pyridin-2-yl-1H-imidazol-2-yl)benzamide] results in increased expression of DFFA mRNA (PMID 27188386)
- [NOG protein co-treated with the compound co-treated with dorsomorphin co-treated with 4-(5-benzo(1,3)dioxol-5-yl-4-pyridin-2-yl-1H-imidazol-2-yl)benzamide] results in decreased expression of DGKI mRNA (PMID 27188386)
- [NOG protein co-treated with the compound co-treated with dorsomorphin co-treated with 4-(5-benzo(1,3)dioxol-5-yl-4-pyridin-2-yl-1H-imidazol-2-yl)benzamide] results in decreased expression of DHRS11 mRNA (PMID 27188386)
- [NOG protein co-treated with the compound co-treated with dorsomorphin co-treated with 4-(5-benzo(1,3)dioxol-5-yl-4-pyridin-2-yl-1H-imidazol-2-yl)benzamide] results in decreased expression of DHRS12 mRNA (PMID 27188386)
- [NOG protein co-treated with the compound co-treated with dorsomorphin co-treated with 4-(5-benzo(1,3)dioxol-5-yl-4-pyridin-2-yl-1H-imidazol-2-yl)benzamide] results in decreased expression of DHRS2 mRNA (PMID 27188386)
- [NOG protein co-treated with the compound co-treated with dorsomorphin co-treated with 4-(5-benzo(1,3)dioxol-5-yl-4-pyridin-2-yl-1H-imidazol-2-yl)benzamide] results in increased expression of DHRS3 mRNA (PMID 27188386)
- [NOG protein co-treated with the compound co-treated with dorsomorphin co-treated with 4-(5-benzo(1,3)dioxol-5-yl-4-pyridin-2-yl-1H-imidazol-2-yl)benzamide] results in decreased expression of DHRS4-AS1 mRNA (PMID 27188386)
- [NOG protein co-treated with the compound co-treated with dorsomorphin co-treated with 4-(5-benzo(1,3)dioxol-5-yl-4-pyridin-2-yl-1H-imidazol-2-yl)benzamide] results in increased expression of DHRS7 mRNA (PMID 27188386)
- [NOG protein co-treated with the compound co-treated with dorsomorphin co-treated with 4-(5-benzo(1,3)dioxol-5-yl-4-pyridin-2-yl-1H-imidazol-2-yl)benzamide] results in decreased expression of DICER1-AS1 mRNA (PMID 27188386)
- [NOG protein co-treated with the compound co-treated with dorsomorphin co-treated with 4-(5-benzo(1,3)dioxol-5-yl-4-pyridin-2-yl-1H-imidazol-2-yl)benzamide] results in increased expression of DIO2 mRNA (PMID 27188386)
- [NOG protein co-treated with the compound co-treated with dorsomorphin co-treated with 4-(5-benzo(1,3)dioxol-5-yl-4-pyridin-2-yl-1H-imidazol-2-yl)benzamide] results in decreased expression of DIPK1C mRNA (PMID 27188386)
- [NOG protein co-treated with the compound co-treated with dorsomorphin co-treated with 4-(5-benzo(1,3)dioxol-5-yl-4-pyridin-2-yl-1H-imidazol-2-yl)benzamide] results in increased expression of DIRAS2 mRNA (PMID 27188386)
- [NOG protein co-treated with the compound co-treated with dorsomorphin co-treated with 4-(5-benzo(1,3)dioxol-5-yl-4-pyridin-2-yl-1H-imidazol-2-yl)benzamide] results in increased expression of DIRAS3 mRNA (PMID 27188386)
- [NOG protein co-treated with the compound co-treated with dorsomorphin co-treated with 4-(5-benzo(1,3)dioxol-5-yl-4-pyridin-2-yl-1H-imidazol-2-yl)benzamide] results in decreased expression of DKK1 mRNA (PMID 27188386)
- [NOG protein co-treated with the compound co-treated with dorsomorphin co-treated with 4-(5-benzo(1,3)dioxol-5-yl-4-pyridin-2-yl-1H-imidazol-2-yl)benzamide] results in increased expression of DKK2 mRNA (PMID 27188386)
- [NOG protein co-treated with the compound co-treated with dorsomorphin co-treated with 4-(5-benzo(1,3)dioxol-5-yl-4-pyridin-2-yl-1H-imidazol-2-yl)benzamide] results in increased expression of DKK3 mRNA (PMID 27188386)
- [NOG protein co-treated with the compound co-treated with dorsomorphin co-treated with 4-(5-benzo(1,3)dioxol-5-yl-4-pyridin-2-yl-1H-imidazol-2-yl)benzamide] results in increased expression of DLC1 mRNA (PMID 27188386)
- [NOG protein co-treated with the compound co-treated with dorsomorphin co-treated with 4-(5-benzo(1,3)dioxol-5-yl-4-pyridin-2-yl-1H-imidazol-2-yl)benzamide] results in decreased expression of DLGAP1 mRNA (PMID 27188386)
- [NOG protein co-treated with the compound co-treated with dorsomorphin co-treated with 4-(5-benzo(1,3)dioxol-5-yl-4-pyridin-2-yl-1H-imidazol-2-yl)benzamide] results in increased expression of DLGAP1-AS1 mRNA (PMID 27188386)
- [NOG protein co-treated with the compound co-treated with dorsomorphin co-treated with 4-(5-benzo(1,3)dioxol-5-yl-4-pyridin-2-yl-1H-imidazol-2-yl)benzamide] results in increased expression of DLGAP1-AS2 mRNA (PMID 27188386)
- [NOG protein co-treated with the compound co-treated with dorsomorphin co-treated with 4-(5-benzo(1,3)dioxol-5-yl-4-pyridin-2-yl-1H-imidazol-2-yl)benzamide] results in decreased expression of DLK1 mRNA (PMID 27188386)
- [NOG protein co-treated with the compound co-treated with dorsomorphin co-treated with 4-(5-benzo(1,3)dioxol-5-yl-4-pyridin-2-yl-1H-imidazol-2-yl)benzamide] results in decreased expression of DLL1 mRNA (PMID 27188386)
- [NOG protein co-treated with the compound co-treated with dorsomorphin co-treated with 4-(5-benzo(1,3)dioxol-5-yl-4-pyridin-2-yl-1H-imidazol-2-yl)benzamide] results in decreased expression of DLL3 mRNA (PMID 27188386)
- [NOG protein co-treated with the compound co-treated with dorsomorphin co-treated with 4-(5-benzo(1,3)dioxol-5-yl-4-pyridin-2-yl-1H-imidazol-2-yl)benzamide] results in increased expression of DLX2 mRNA (PMID 27188386)
- [NOG protein co-treated with the compound co-treated with dorsomorphin co-treated with 4-(5-benzo(1,3)dioxol-5-yl-4-pyridin-2-yl-1H-imidazol-2-yl)benzamide] results in increased expression of DLX3 mRNA (PMID 27188386)
- [NOG protein co-treated with the compound co-treated with dorsomorphin co-treated with 4-(5-benzo(1,3)dioxol-5-yl-4-pyridin-2-yl-1H-imidazol-2-yl)benzamide] results in decreased expression of DMRT3 mRNA (PMID 27188386)
- [NOG protein co-treated with the compound co-treated with dorsomorphin co-treated with 4-(5-benzo(1,3)dioxol-5-yl-4-pyridin-2-yl-1H-imidazol-2-yl)benzamide] results in decreased expression of DNAAF3 mRNA (PMID 27188386)
- [NOG protein co-treated with the compound co-treated with dorsomorphin co-treated with 4-(5-benzo(1,3)dioxol-5-yl-4-pyridin-2-yl-1H-imidazol-2-yl)benzamide] results in increased expression of DNAJC1 mRNA (PMID 27188386)
- [NOG protein co-treated with the compound co-treated with dorsomorphin co-treated with 4-(5-benzo(1,3)dioxol-5-yl-4-pyridin-2-yl-1H-imidazol-2-yl)benzamide] results in decreased expression of DNAJC24 mRNA (PMID 27188386)
- [NOG protein co-treated with the compound co-treated with dorsomorphin co-treated with 4-(5-benzo(1,3)dioxol-5-yl-4-pyridin-2-yl-1H-imidazol-2-yl)benzamide] results in increased expression of DNAJC6 mRNA (PMID 27188386)
- [NOG protein co-treated with the compound co-treated with dorsomorphin co-treated with 4-(5-benzo(1,3)dioxol-5-yl-4-pyridin-2-yl-1H-imidazol-2-yl)benzamide] results in decreased expression of DNALI1 mRNA (PMID 27188386)
- [NOG protein co-treated with the compound co-treated with dorsomorphin co-treated with 4-(5-benzo(1,3)dioxol-5-yl-4-pyridin-2-yl-1H-imidazol-2-yl)benzamide] results in increased expression of DNER mRNA (PMID 27188386)
- [NOG protein co-treated with the compound co-treated with dorsomorphin co-treated with 4-(5-benzo(1,3)dioxol-5-yl-4-pyridin-2-yl-1H-imidazol-2-yl)benzamide] results in increased expression of DNM3 mRNA (PMID 27188386)
- [NOG protein co-treated with the compound co-treated with dorsomorphin co-treated with 4-(5-benzo(1,3)dioxol-5-yl-4-pyridin-2-yl-1H-imidazol-2-yl)benzamide] results in decreased expression of DNMT3B mRNA (PMID 27188386)
- [NOG protein co-treated with the compound co-treated with dorsomorphin co-treated with 4-(5-benzo(1,3)dioxol-5-yl-4-pyridin-2-yl-1H-imidazol-2-yl)benzamide] results in decreased expression of DNPH1 mRNA (PMID 27188386)
- [NOG protein co-treated with the compound co-treated with dorsomorphin co-treated with 4-(5-benzo(1,3)dioxol-5-yl-4-pyridin-2-yl-1H-imidazol-2-yl)benzamide] results in increased expression of DOCK5 mRNA (PMID 27188386)
- [NOG protein co-treated with the compound co-treated with dorsomorphin co-treated with 4-(5-benzo(1,3)dioxol-5-yl-4-pyridin-2-yl-1H-imidazol-2-yl)benzamide] results in decreased expression of DOCK6 mRNA (PMID 27188386)

Compound: Phenylmercuric Acetate (MeSH D010662)
